Source: MetaCyc pathway diagram

Processes:
1. pyruvate + phe => ala + keto-phenylpyruvate
   catalysed by: tryptophan aminotransferase [cytoplasm]; phenylalanine transaminase / histidine-pyruvate aminotransferase; aromatic amino acid aminotransferase II
2. keto-phenylpyruvate + H2O + acetyl-CoA => coenzyme A + H+ + 2-benzyl-2-hydroxybutanedioate
   catalysed by: HphA
3. 2-benzyl-2-hydroxybutanedioate => 2-benzyl-3-hydroxybutanedioate
   catalysed by: F2458
4. 2-benzyl-3-hydroxybutanedioate + NAD+ => H+ + 2-benzyl-3-oxobutanedioate + NADH
   catalysed by: HphB
5. 2-benzyl-3-oxobutanedioate + H+ => 2-oxo-4-phenylbutanoate + CO2
6. phe + pyruvate => 2-oxo-4-phenylbutanoate + ala

The pathway described above is: L-homophenylalanine biosynthesis

Identifier: PWY-7275
